MNXR202234: reaction in the MetaNetX namespace

Reaction: CDP + H(+) + NADP(+) = CTP + NAD(+)
Mass and charge balanced.

The same reaction in each source database:
- Rhea 75167: CTP + NAD(+) = CDP + NADP(+) + H(+)
